Curated chemical-gene interactions, Comparative Toxicogenomics Database
Organism: Homo sapiens

Interactions in context:
- the compound inhibits the reaction [Scopolamine results in increased activity of ACHE protein] (PMID 20694781)
- the compound inhibits the reaction [Scopolamine results in decreased activity of CHAT protein] (PMID 20694781)

Compound: kangshuai yizhi (MeSH C553674)
